EC 1.10.3.1: catechol oxidase (BRENDA) (part 5 of 6)
Reaction: 2 catechol +

Pinto, M.S.; Siqueira, F.P.; Oliveira, A.E.; Fernandes, K.V. A wounding-induced PPO from cowpea (Vigna unguiculata) seedlings (2008), Phytochemistry, 69, 2297-2302.
Organisms: Vigna unguiculata
Substrates and products: (-)-catechin + O2 -> ? (enzyme activity relative to 4-methylcatechol: 0.77%); 2 catechol + O2 -> 2 1,2-benzoquinone + 2 H2O (enzyme activity relative to 4-methylcatechol: 87%); 3-(3,4-dihydroxyphenyl)-L-alanine + O2 -> ? (enzyme activity relative to 4-methylcatechol: 1.15%); 4-methylcatechol + O2 -> ? (enzyme shows highest activity with 4-methylcatechol); chlorogenic acid + O2 -> ? (enzyme activity relative to 4-methylcatechol: 6.15%); pyrogallol + O2 -> ? (enzyme activity relative to 4-methylcatechol: 9.24%)
Activators (+): SDS (enzyme is optimally activated by 10 mM SDS)
Inhibitors (-): EDTA (10 mM, 15% inhibition); resorcinol (10 mM, 40% inhibition); Sodium azide (10 mM, 100% inhibition); tropolone (most powerful specific PPO inhibitor. It reduces the PPO activity by 50%, when used at a low 0.01 mM concentration)
KM: 3.44 mM for 4-methylcatechol; 9.86 mM for 4-methylcatechol
Specific activity: polyphenol oxidases are induced in cowpea plants by wounding. The highest activity levels are detected 48 h after this stimulus in both wounded and neighbor-to-wounded unifoliates of cowpea seedlings. The increase of activity is in the order of 13 to 15fold, respectively, in comparison to control unifoliates
Function: physiological function (polyphenol oxidases are induced in cowpea plants by wounding)
Source tissue: seedling (polyphenol oxidases are induced in cowpea plants by wounding)
Subunits: multimer (by partially denaturing SDS-PAGE multiple molecular forms of active PPO are detected: 58 kDa, 73 kDa and 220 kDa)
Molecular weight: 58000 Da (by partially denaturing SDS-PAGE multiple molecular forms of active PPO are detected); 73000 Da (by partially denaturing SDS-PAGE multiple molecular forms of active PPO are detected); 220000 Da (by partially denaturing SDS-PAGE multiple molecular forms of active PPO are detected)
pH optimum: 6 (assay at); 6 (optimal pH using 4-methylcatechol as substrate)
pH range: 5.5-8
Thermal stability: 80 °C (enzyme is highly stable even 5 min at 80°C)
Purification: using (NH4)2SO4 precipitation and ion-exchange chromatography
Names used: polyphenol oxidase; PPO

Fan, T.; Li, M.; Wang, J.; Yang, L.; Cong, R. Purification and characterization of phenoloxidase from Octopus ocellatus (2009), Acta Biochim. Biophys. Sin., 41, 865-872.
Organisms: Amphioctopus fangsiao
Substrates and products: 2 catechol + O2 -> 2 1,2-benzoquinone + 2 H2O; L-Dopa + O2 -> L-dopaquinone + H2O (specific substrate); the enzyme fails to oxidize hydroquinone, phenol, or tyrosine
Activators (+): Cu2+ (phenoloxdiase is a copper-containing metalloenzyme)
Inhibitors (-): 1-Phenyl-2-thiourea (complete inhibition at 5 mM); ascorbic acid (70.95% inhibition at 20 mM); benzoic acid (64.86% inhibition at 10 mM); Citric acid (68.92% inhibition at 20 mM); Cu2+ (91.45% inhibition at 20 mM); diethyldithiocarbamate (72.37% inhibition at 20 mM, the diethyldithiocarbamate-inhibited phenoloxidase-like activity can be perfectly restored by 10 mM Cu2+ while Zn2+ has no recovery effect); EDTA (75% inhibition at 10 mM); L-cysteine (43.24% inhibition at 20 mM); no inhibition by Ca2+ and Mg2+; sodium sulfite (complete inhibition at 10 mM); Thiourea (84.46% inhibition at 10 mM); Zn2+ (45.39% inhibition at 20 mM)
KM: 3.1 mM for L-Dopa (in 20 mM Tris-HCl buffer at pH 7.1 and 28°C); 6.3 mM for catechol (in 20 mM Tris-HCl buffer at pH 7.1 and 28°C)
Specific activity: the specific activity of the crude enzyme is 3.72 units/mg, the specific activity of the 28.24fold purified enzyme is 105 units/mg, one unit is defined as an increase in the rate of absorbance of 0.001 per min, using L-dopa as substrate, at pH 7.1 and 28°C
Function: physiological function (phenoloxidase functions as a catalytic enzyme in melanin production in ink sacs and also as a humoral factor in host defense via melaninization)
Source tissue: ink sac
Subunits: heterodimer (1 * 75600 + 1 * 73000, proenzyme, estimated from SDS-PAGE)
Molecular weight: 73000 Da (1 * 75600 + 1 * 73000, proenzyme, estimated from SDS-PAGE); 75600 Da (1 * 75600 + 1 * 73000, proenzyme, estimated from SDS-PAGE); 153800 Da (gel filtration)
pH optimum: 7
pH range: 6-8
Temperature optimum: 40 °C
Temperature range: 30-50 °C
Purification: ammonium sulfate precipitation, DEAE Sepharose column chromatography, and Sephacryl S-100 gel filtration
Names used: phenoloxidase

Holzapfel, C.; Shahrokh, P.; Kafkewitz, D. Polyphenol oxidase activity in the roots of seedlings of Bromus (Poaceae) and other grass genera (2010), Am. J. Bot., 97, 1195-1199.
Organisms: Bromus inermis, Bromus rubens
Substrates and products: caffeic acid + O2 -> ? [Bromus inermis]; catechol + O2 -> ? (weak substrate) [Bromus inermis, Bromus rubens]; L-DOPA + O2 -> dopaquinone + H2O [Bromus inermis, Bromus rubens]; no activity with L-tyrosine [Bromus inermis, Bromus rubens]; protocatechuic acid (3,4-dihydroxybenzoic acid) shows little or no activity as a sole substrate [Bromus inermis, Bromus rubens]
Activators (+): catechol (5 mM catechol results in a 5-8fold acceleration of the rate of oxidation of 2.5 mM L-Dopa) [Bromus inermis, Bromus rubens]; the presence of 5 mM of the following monophenolics has no effect on the rate of oxidation of 2.5 mM L-Dopa: 2-hydroxybenzoic acid (salicylic acid), 3-hydroxybenzoic acid, 4-hydroxybenzoic acid, (2-, 3-, or 4-)coumaric acids (2-, 3-, or 4-hydroxycinnamic acid). Additionally, neither 5 mM vanillin (4-hydroxy-3-methoxybenzaldehyde) nor pyrogallol (1,2,3-trihydroxybenzene) has any effect of the oxidation of 2.5 mM L-DOPA [Bromus inermis, Bromus rubens]
Source tissue: root [Bromus inermis, Bromus rubens]; seedling [Bromus inermis, Bromus rubens]
Names used: polyphenol oxidase [Bromus inermis, Bromus rubens]; PPO [Bromus inermis, Bromus rubens]

Kim, S.G.; Jung, B.W.; Kim, H. Hemocyanin-derived phenoloxidase activity with broad temperature stability extending into the cold environment in hemocytes of the hair crab Erimacrus isenbeckii (2011), Comp. Biochem. Physiol. B, 159, 103-108.
Organisms: Erimacrus isenbeckii
Protein: hair crab
Substrates and products: 2 catechol + O2 -> 2 1,2-benzoquinone + 2 H2O; L-dopa + O2 -> dopachrome + H2O; L-tyrosine and hydroquinone are ineffective as substrates
Metals and ions: Cu2+ (copper-containing enzyme)
Activators (+): lipopolysaccharide (phenoloxidase activity is highest at 0.2 mg/ml); lipoteichoic acid (phenoloxidase activity is highest at 0.2 mg/ml); beta-1,3-glucan has almost no effect on the phenoloxidase activity; SDS (when 0.04 mM SDS is added, the phenoloxidase activity starts to increase and peaks at 5 mM SDS (125fold increase)); Trypsin (when 0.001 mM trypsin is added, the phenoloxidase activity starts to increase and peaks at 0.04 mM trypsin (40fold increase))
Inhibitors (-): 1-Phenyl-2-thiourea (94.4% inhibition at 0.0293 mM); EDTA (88.8% inhibition at 3.75 mM); N,N-diethyldithiocarbamate (94.4% inhibition at 0.0293 mM)
KM: 0.96 mM for L-Dopa (at 22°C, pH not specified in the publication); 1.15 mM for catechol (at 22°C, pH not specified in the publication)
Function: physiological function (cold-adapted hemocyanin-derived phenoloxidase activity is important to the survival of Erimacrus isenbeckii at low temperature (4°C))
Source tissue: hemocyte
Subunits: homohexamer (6 * 75000, SDS-PAGE)
Molecular weight: 75000 Da (6 * 75000, SDS-PAGE); 448000 Da (gel filtration)
Temperature optimum: 4 °C
Temperature range: 4-80 °C (the phenoloxidase activity stays almost the same or decreases slightly up to 60°C, and decreases rapidly at 80°C. The average phenoloxidase activity increases at 4°C, 25°C, 40°C, and 60°C in a time-dependent manner, but no increase is observed at 80°C)
Purification: DEAE-Sepharose column chromatography and Sephadex G-75 gel filtration
Names used: phenoloxidase

Virador, V.M.; Reyes Grajeda, J.P.; Blanco-Labra, A.; Mendiola-Olaya, E.; Smith, G.M.; Moreno, A.; Whitaker, J.R. Cloning, sequencing, purification, and crystal structure of Grenache (Vitis vinifera) polyphenol oxidase (2010), J. Agric. Food Chem., 58, 1189-1201.
Organisms: Vitis vinifera
Protein: P93622 (cultivar Grenache)
Substrates and products: 2 catechol + O2 -> 2 1,2-benzoquinone + 2 H2O; 4-tert-butylcatechol + O2 -> 4-tert-butyl-1,2-benzoquinone + H2O; tyrosine is not a substrate
Source tissue: fruit
Molecular weight: 40000 Da (SDS-PAGE); 56700 Da (calculated from amino acid sequence)
Crystal structure: hanging drop vapor diffusion method, using 30% (w/v) PEG-4000 in 100 mM buffer citrate pH 5.6 and 200 mM ammonium acetate, at 18°C
Purification: ammonium sulfate precipitation, Superose-R 12 column chromatography, and Sephadex G-75 gel filtration
Names used: 1,2-benzenediol:oxygen oxidoreductase; catecholase; polyphenol oxidase; PPO

Todaro, A.; Peluso, O.; Catalano, A.E.; Mauromicale, G.; Spagna, G. Polyphenol oxidase activity from three sicilian artichoke [Cynara cardunculus L. var. scolymus L. (Fiori)] cultivars: studies and technological application on minimally processed production (2010), J. Agric. Food Chem., 58, 1714-1718.
Organisms: Cynara cardunculus var. scolymus
Protein: cultivars Violetto di Provenza, Violetto di Sicilia, and Tema 2000
Substrates and products: 2 catechol + O2 -> 2 1,2-benzoquinone + 2 H2O; 3,4-dihydroxyhydrocinnamic acid + O2 -> ?; 3,4-dihydroxyphenylacetic acid + O2 -> (3,4-dioxocyclohexa-1,5-dien-1-yl)acetic acid + H2O; 4-methylcatechol + O2 -> 4-methyl-1,2-benzoquinone + H2O (highest level of enzyme activity in cultivar Violetto di Provenza); caffeic acid + O2 -> caffeoyl quinone + H2O; chlorogenic acid + O2 -> ? (highest level of enzyme activity in cultivars Tema 2000 and Violetto di Sicilia); this enzyme is an o-diphenol oxidase, and no cresolase activity has been found
Inhibitors (-): ascorbic acid (11% residual activity at 400 mM in cultivar Violetto di Sicilia, 29% residual activity at 200 mM in cultivar Violetto di Provenza, 8% residual activity at 400 mM in cultivar Tema 2000); Citric acid (37% residual activity at 400 mM in cultivar Violetto di Sicilia, 59% residual activity at 200 mM in cultivar Violetto di Provenza, 18% residual activity at 400 mM in cultivar Tema 2000); tartaric acid (2% residual activity at 400 mM in cultivar Violetto di Sicilia, 18% residual activity at 400 mM in cultivar Violetto di Provenza, 29% residual activity at 400 mM in cultivar Tema 2000)
Expression: down-regulated (a decrease in activity is noted in the spring harvest as compared to winter harvest)
pH optimum: 4-7
Temperature optimum: 50 °C
pH stability: 3-6 (at pH 6.0, all cultivars are stable with an increase of activity from 6 to 8% around 30 min, but at 120 min the activity decreases by about 30%. At pH 3.0, PPO activity decreases quickly and strongly (about 60% after 120 min of treatment), whereas at pH 4.0 it is quite stable in each cultivar (about 20% after 120 min of treatment))
Thermal stability: 4-100 °C (the enzyme is stable at 4°C for 240 min, but is unstable at 75 and 100°C. Heat treatment at 100°C from 20 to 80 min decreases enzyme activity (62.5%))
Names used: polyphenol oxidase; PPO

Wu, Y.; Pan, L.; Yu, S.; Li, H. Cloning, microbial expression and structure-activity relationship of polyphenol oxidases from Camellia sinensis (2010), J. Biotechnol., 145, 66-72.
Organisms: Camellia sinensis
Protein: A6N8J4, A6NAA0, A6YS04, A6YS05, C5MLZ1 (A6N8J4: cultivar Tieguanyin; A6NAA0: cultivar Longjing; A6YS04: cultivar Qihong; A6YS05: cultivar Xiangbolv; C5MLZ1: cultivar Puer)
Substrates and products: 2 catechol + O2 -> 2 1,2-benzoquinone + 2 H2O
Expression: up-regulated (a 3.1fold increase in PPO activity over non-recombinant controls is obtained by expressing the PPO fragment without signal sequences and the CuC domain in Escherichia coli BL21 (DE3) using the pET30c vector)
Cloning: expressed in Escherichia coli BL21(DE3) cells using pET30c expression vector (high expression) and in Pichia pastoris GS115 using both the secretory and non-secretory vectors pPICZ-A and pPICZA (low expression)
Purification: ammonium sulfate precipitation, column chromatography, gel filtration
Renaturation: method one is to resuspend the proteins twice in 50 mM Tris-HCl buffer (pH 7.5) with 5 mM dithiothreitol, 2% (v/v) Triton X-100 and 5 mM NaCl, followed by centrifugation at 14000 x g for 5 min. Method two is to resuspend the proteins in one-tenth volume of its original culture of inclusion body isolation buffer containing 20 mM Tris-HCl and 1% (v/v) Triton X-100, pH 7.5, and then in 50 mM Tris-HCl, pH 8.0, each followed by centrifugation at 14000 x g for 5 min
Names used: polyphenol oxidase; PPO

Liu, J.W.; Huang, Y.Y.; Ding, J.; Liu, C.; Xiao, X.D.; Ni, D.J. Prokaryotic expression and purification of Camellia sinensis polyphenol oxidase (2010), J. Sci. Food Agric., 90, 2490-2494.
Organisms: Camellia sinensis
Protein: cultivar Yihongzao
Substrates and products: 2 catechol + O2 -> 2 1,2-benzoquinone + 2 H2O
Metals and ions: Cu2+ (when the concentration of PPO is about 66 mg/l, it shows its highest catalytic efficiency in the presence of 0.0001 mM Cu2+)
Cloning: expressed in Escherichia coli BL21(deltaDE3) cells
Purification: nickel chelate column chromatography
Application: food industry (PPO functions as an essential factor in the quality development of semi-finished tea products, especially black tea and Oolong tea)
Names used: polyphenol oxidase; PPO

Palma-Orozco, G.; Ortiz-Moreno, A.; Dorantes-Alvarez, L.; Sampedro, J.G.; Najera, H. Purification and partial biochemical characterization of polyphenol oxidase from mamey (Pouteria sapota) (2011), Phytochemistry, 72, 82-88.
Organisms: Pouteria sapota
Protein: mamey
Substrates and products: 2 catechol + O2 -> 2 1,2-benzoquinone + 2 H2O (100% activity with 10 mM substrate concentration); 4-methylcatechol + O2 -> 4-methyl-1,2-benzoquinone + H2O (208% activity with 10 mM substrate concentration compared to catechol); the enzyme shows no activity towards caffeic acid, DL-Dopa, ferulic acid and phenol; pyrogallol + O2 -> ? (746% activity with 10 mM substrate concentration compared to catechol)
Activators (+): benzoic acid (134% relative activity at 10 mM); Citric acid (148% relative activity at 10 mM); potassium sorbate (158% relative activity at 10 mM)
Inhibitors (-): ascorbic acid (one of the most effective inhibitors of isozyme PPO 1, complete inhibition at 0.1 mM); EDTA (5% residual activity at 0.1 mM); kojic acid (43% residual activity at 1 mM); NaCl (29% residual activity at 0.1 mM); Sodium metabisulfite (one of the most effective inhibitors of isozyme PPO 1, complete inhibition at 0.1 mM); succinic acid (complete inhibition at 1 mM); tropolone (68% residual activity at 0.1 mM)
KM: 1.3 mM for pyrogallol (isozyme PPO 1, in 0.2 M sodium phosphate buffer pH 7.0, 25°C); 44 mM for catechol (isozyme PPO 1, in 0.2 M sodium phosphate buffer pH 7.0, 25°C)
Specific activity: 1.32 µmol/min/mg (crude extract, at pH 7.0, 25°C); 8.76 µmol/min/mg (isozyme PPO 1 after 6.6fold purification, at pH 7.0, 25°C); 241.5 µmol/min/mg (isozyme PPO 2 after 183fold purification, at pH 7.0, 25°C)
Source tissue: fruit
Subunits: monomer (1 * 18000, SDS-PAGE)
Molecular weight: 16100 Da (gel filtration); 18000 Da (1 * 18000, SDS-PAGE)
pH optimum: 7 (optimum pH for isozyme PPO 1)
pH range: 6-7.5 (at pH 6.0, isozyme PPO 1 activity increases drastically, reaching maximum activity at pH 7.0 and then again radically decreases at pH 7.5)
Temperature optimum: 35-45 °C (optimum temperature for isozyme PPO 1)
Temperature range: 20-70 °C (at 20°C the residual activity (26%) is maintained, at higher temperatures the activity decreases (50-60°C) and from 65 to 70°C there is no activity)
Thermal stability: 35 °C (PPO is maximum thermally stable up to 35°C)
Storage: isozyme PPO 2 is highly unstable such as after 24 h of storage PPO 2 activity is not detected
Purification: ammonium sulfate precipitation, and phenyl Sepharose column chromatography
Names used: polyphenol oxidase; PPO 1 (isozyme); PPO 2 (isozyme)

Diwakar, S.K.; Mishra, S.K. Purification and biochemical characterization of ionically unbound polyphenol oxidase from Musa paradisiaca leaf (2011), Prep. Biochem. Biotechnol., 41, 187-200.
Organisms: Musa x paradisiaca
Natural substrates and products: 2 4-methylcatechol + O2 -> 2 4-methyl-1,2-benzoquinone + 2 H2O; 2 catechol + O2 -> 2 1,2-benzoquinone + 2 H2O
Metals and ions: Cu2+ (activates); Fe2+ (activates); Hg2+ (activates); Mn2+ (activates); Ni2+ (activates)
Activators (+): ferulic acid (activates); protocatechuic acid (activates)
Inhibitors (-): 2-mercaptoethanol; ascorbic acid; Co2+; EDTA; K+; kojic acid; L-cysteine; Na+; Sodium azide
KM: 8 mM for catechol (pH 7.0, 50°C); 10 mM for 4-methylcatechol (pH 7.0, 50°C)
Source tissue: leaf
Subunits: ? * 40000, SDS-PAGE
Molecular weight: 40000 Da (? * 40000, SDS-PAGE)
pH optimum: 7
pH range: 4-9 (activity range)
Temperature optimum: 50 °C
Temperature range: 30-90 °C (activity range)
Thermal stability: 60-75 °C (half-life values of the enzyme range from 17 to 77 min)
Purification: native enzyme from leaves 2.54fold by ammonium sulfate fractionation and gel filtration

Hakulinen, N.; Gasparetti, C.; Kaljunen, H.; Kruus, K.; Rouvinen, J. The crystal structure of an extracellular catechol oxidase from the ascomycete fungus Aspergillus oryzae (2013), J. Biol. Inorg. Chem., 18, 917-929.
Organisms: Aspergillus oryzae
Protein: AO090001000383 (Q2UNF9)
Metals and ions: Cu2+ (the enzyme contains two copper ions (CuA and CuB) within the so-called coupled type 3 copper site, in the catalytic binuclear centre. The two copper ions in the catalytic centre of AoCO4 are each coordinated by the three histidine residues: His102 (a3), His110 (loop before a4) and His119 (a4) for CuA, and His284 (a8), His288 (a8) and His312 (a9) for CuB)
Function: evolution (AoCO4 belongs to the short-tyrosinase family. The catalytic differences to the phenolases, EC 1.14.18.1, are not due to structural features); overall and active site structure analysis, catalytic binuclear centre, overview. The enzyme dimerisation does not have a clear functional role; physiological function (catechol oxidases catalyse the oxidation of different para-substituted o-diphenols, showing diphenolase activity)
Localisation: extracellular
Post-translational modification: glycoprotein (the full-length AoCO4 shows O-glycosylation at Thr14 (mannose residue) and N-glycosylation at Asn30 (N-acetylglucosamine residue), Asn104 (N-acetylglucosamineN-acetylglucosaminemannose), Asn222 (N-acetylglucosamine) and Asn348 (N-acetylglucosamine). The glycans in AoCO4 might be involved in stabilising the secreted protein)
Subunits: dimer (the full-length form and the truncated form of AoCO4 are dimers in solution, the dimerisation does not have a clear functional role); structure analysis
pH optimum: 7 (assay at)
Temperature optimum: 25 °C (assay at)
Crystal structure: AoCO4 is crystallised as the full-length form and truncated form from the mixture of three forms, X-ray diffraction structure determination and analysis at 2.5 A and 2.9 A resolution, respectively
Cloning: exression in Trichoderma reesei
Names used: AoCO4; catechol oxidase

Dirks-Hofmeister, M.E.; Inlow, J.K.; Moerschbacher, B.M. Site-directed mutagenesis of a tetrameric dandelion polyphenol oxidase (PPO-6) reveals the site of subunit interaction (2012), Plant Mol. Biol., 80, 203-217.
Organisms: Taraxacum officinale
Protein: ppo-6 (I7HUF2) (PPO-6; gene ppo-6)
Natural substrates and products: 2 o-diphenol + O2 -> 2 o-quinone + 2 H2O; the enzyme catalyzes the oxidation of ortho-diphenols to the corresponding quinones
Substrates and products: 2 4-methylcatechol + O2 -> 2 4-methyl-1,2-benzoquinone + 2 H2O; 2 o-diphenol + O2 -> 2 o-quinone + 2 H2O (the reaction depends on molecular oxygen, which is reduced by the copper-containing catalytic domain of the enzyme)
Metals and ions: Cu2+ (a type 3 copper protein)
KM: wild-type isozyme PPO-6 displays a low degree in cooperativity in catalysis. Cooperativity of the C197S mutein is significantly decreased at pH 3.5, under SDS activation at pH 5.0 the degree of cooperativity of the C197S mutein is similar to that of the PPO-6 wild-type enzyme
Function: modeling of the three-dimensional structure of the PPO-6 tyrosinase domain
Variants: C197S (site-directed mutagenesis of isozyme PPO-6, the C197S-mutein still forms a tetrameric structure but shows impaired enzymatic efficiency and cooperativity and a reduction in stability compared to the wild-type enzyme)
Subunits: dimer (2 * 60000, recombinant mutant C197S mutein-tagged isozyme PPO-6, SDS-PAGE); isozyme PPO-6 is a tetramer, the surface-exposed Cys197 residue stabilizes the tetramer via a disulfide linkage; tetramer (4 * 60000, recombinant wild-type Strep2-tagged isozyme PPO-6, SDS-PAGE)
Molecular weight: 60000 Da (2 * 60000, recombinant mutant C197S mutein-tagged isozyme PPO-6, SDS-PAGE); 60000 Da (4 * 60000, recombinant wild-type Strep2-tagged isozyme PPO-6, SDS-PAGE); 120000 Da (recombinant mutant C197S mutein-tagged isozyme PPO-6, native PAGE); 250000 Da (recombinant Strep2-tagged isozyme PPO-6, native PAGE)
Cloning: gene ppo-6, expression of N-terminally Strep2-tagged isozyme PPO-6 in Escherichia coli strain Rosetta2(DE3) pLysSRARE2
Names used: PPO-6

Liu, N.N.; Liu, W.; Wang, D.J.; Zhou, Y.B.; Lin, X.J.; Wang, X.; Li, S.B. Purification and partial characterization of polyphenol oxidase from the flower buds of Lonicera japonica Thunb (2013), Food Chem., 138, 478-483.
Organisms: Lonicera japonica
Protein: variety Yate
Substrates and products: catechol + O2 -> ? (best substrate); chlorogenic acid + O2 -> ?; L-DOPA + O2 -> ?; polyphenol oxidase shows no activity with L-tyrosine, digallol, gallic acid, and methyl gallate
Metals and ions: Ca2+ (124% activity at 10 mM); copper (a copper-containing enzyme with a dinuclear copper centre); Mg2+ (stimulates activity to 112% at 10 mM); Mn2+ (stimulates activity to 120% at 10 mM); Na+, K+, Cl- and SO42- have no effect on enzyme activity; Zn2+ (122% activity at 0.1 mM)
Activators (+): SDS (170% activity at 10 mM)
Inhibitors (-): ascorbic acid (nearly complete inhibition at 10 mM); Citric acid (32% residual activity at 10 mM); Co2+ (35% residual activity at 10 mM); Cu2+ (33% residual activity at 10 mM); kojic acid (11% residual activity at 10 mM); Mg2+ (inhibits activity at 0.01 mM); Mn2+ (inhibits activity at 0.01 mM); not inhibited by SDS; Sodium metabisulfite (27% residual activity at 10 mM); tropolone (34% residual activity at 10 mM)
KM: 0.213 mM for catechol (at pH 7.5 and 25°C); 1 mM for chlorogenic acid (at pH 7.5 and 25°C); 2.69 mM for L-Dopa (at pH 7.5 and 25°C)
Specific activity: 0.145 µmol/min/mg (using L-DOPA as substrate, crude enzyme, at pH 7.5 and 25°C); 4.458 µmol/min/mg (using L-DOPA as substrate, after 30.76fold purification, at pH 7.5 and 25°C)
Source tissue: flower bud
Subunits: monomer (1 * 49000, SDS-PAGE); monomer (1 * 49277, LC-ESI mass spectrometry)
Molecular weight: 49000 Da (1 * 49000, SDS-PAGE); 49277 Da (1 * 49277, LC-ESI mass spectrometry)
pH optimum: 7.5
Temperature optimum: 25 °C
pH stability: 3-10 (the enzyme is stable within pH 8.0-10.0, retaining more than 80% of its activity. The enzyme is almost unstable and inactive when pH is below 3.0, only remaining less than 20% of its activity)
Thermal stability: 40 °C (the residual soluble enzyme activity decreases significantly when temperature reaches 40°C)
Purification: ammonium sulfate precipitation and DEAE-cellulose column chromatography
Names used: polyphenol oxidase; PPO

Bae, Y.A.; Cai, G.B.; Kim, S.H.; Sohn, W.M.; Kong, Y. Expression pattern and substrate specificity of Clonorchis sinensis tyrosinases (2013), Int. J. Parasitol., 43, 891-900.
Organisms: Clonorchis sinensis
Natural substrates and products: dihydroxyphenylalanine + O2 -> dihydroxyphenylalanine quinone + H2O; L-tyrosine + O2 -> dihydroxyphenylalanine + H2O
Substrates and products: 2-methylhydroquinone + O2 -> ? (low activity); 4-methylcatechol + O2 -> ? (highest activity); catechol + O2 -> ?; dopamine + O2 -> ?; hydroquinone + O2 -> ? (low activity); L-DOPA + O2 -> ?; the enzyme shows minimal activity toward monophenol compounds such as tyramine, tyrosine and tyrosine methyl ester
Cofactors: heme
Metals and ions: copper (contains copper)
Inhibitors (-): diethyldithiocarbamic acid
KM: 1.6-2 mM for L-Dopa (at pH 7.0 and 37°C); 23.52 mM for catechol (at pH 7.0 and 37°C)
Function: physiological function (the enzyme is essential for Clonorchis sinensis reproduction)
Source tissue: egg (intrauterine immature egg); vitelline gland
Post-translational modification: glycoprotein
Cloning: expressed in Escherichia coli BL21(DE3) cells
Purification: Ni-NTA column chromatography
Names used: TYR3 (isoform); tyrosinase

Cheng, X.; Huang, X.; Liu, S.; Tang, M.; Hu, W.; Pan, S. Characterization of germin-like protein with polyphenol oxidase activity from Satsuma mandarine (2014), Biochem. Biophys. Res. Commun., 449, 313-318 .
Organisms: Citrus unshiu
Natural substrates and products: 2 catechol + O2 -> 2 1,2-benzoquinone + 2 H2O
Substrates and products: assay method optimization, overview; pyrogallol + O2 -> ?
KM: 19.6 mM for pyrogallol (pH 6.8, 25°C); 36.6 mM for catechol (pH 6.8, 25°C)
Function: evolution (the germin-like protein belongs to pathogenesis related protein (PR) family); physiological function (the germin-like protein, cf. EC 1.2.3.4, shows polyphenol oxidase activity)
pH optimum: 6.5
Temperature optimum: 65 °C
Thermal stability: 25-75 °C (most stable at 25-45°C, temperature-activity profile overview)
Names used: germin-like protein; GLP; cf. EC 1.2.3.4; polyphenol oxidase; PPO

Gul Guven, R.; Aslan, N.; Guven, K.; Matpan Bekler, F.; Acer, O. Purification and characterization of polyphenol oxidase from corn tassel (2016), Cell. Mol. Biol., 62, 6-11 .
Organisms: Zea mays
Substrates and products: 2 4-methylcatechol + O2 -> 2 4-methyl-1,2-benzoquinone; 2 catechol + O2 -> 2 1,2-benzoquinone + 2 H2O (best substrate)
Activators (+): D-fructose (17% activation at 2 mM); D-glucose (16% activation at 2 mM); sucrose (4% activation at 2 mM)
Inhibitors (-): EDTA (22.2% inhibition at 2 mM); SDS (12.2% inhibition at 2 mM); Sodium azide (26.6% inhibition at 2 mM)
KM: Michaelis-Menten kinetics; 3.48 mM for catechol (pH 8.0, 40°C); 8 mM for 4-methylcatechol (pH 6.0, 30°C)
Specific activity: 2612.06 U/mg, one enzyme unit is defined as the amount of enzyme that produces a rise of 0.001 absorbance in one minute at 420 nm
Source tissue: tassel
Subunits: x * 158000, SDS-PAGE
Molecular weight: 158000 Da (native PAGE)
pH optimum: 6 (with substrate 4-methylcatechol); 8 (with substrate catechol)
Temperature optimum: 30 °C (with substrate 4-methylcatechol); 40 °C (with substrate catechol)
Purification: native enzyme from corn tassel 10fold by ammonium sulfate fractionation and gel filtration
Application: food industry (inhibition of catechol oxidase diminishes browning in white radish and elevates food quality)
Names used: polyphenol oxidase; PPO

Cheema, S.; Sommerhalter, M. Characterization of polyphenol oxidase activity in Ataulfo mango (2015), Food Chem., 171, 382-387 .
Organisms: Mangifera indica
Protein: PPO (D2XZ13)
Substrates and products: 2 3-methylcatechol + O2 -> 2 3-methyl-1,2-benzoquinone + 2 H2O; 2 catechol + O2 -> 2 1,2-benzoquinone + 2 H2O; gallate + O2 -> ?; substrate specificity, overview; protocatechuate + O2 -> ?; pyrogallol + O2 -> ?
Metals and ions: Cu2+ (a copper-containing enzyme)
Activators (+): SDS (enhances the PPO activity in fruits, with pulp showing a stronger increase than skin)
Inhibitors (-): 2-mercaptoethanol (complete inhibition at 0.02 mM); ascorbate (complete inhibition at 2 mM, 94% inhibition at 0.2 mM); benzoic acid (56% inhibition at 20 mM, no inhibition at 0.02-2.0 mM); Citric acid (complete inhibition at 20 mM, 47% inhibition at 2 mM); EDTA (73% inhibition at 2 mM, 31% inhibition at 0.2 mM); glutathione (complete inhibition at 2 mM, 94% inhibition at 0.2 mM); kojic acid (96% inhibition at 2 mM, 60% inhibition at 0.2 mM); meta-bisulfite (complete inhibition at 0.2 mM, 76% inhibition at 0.02 mM); NaCl (54% inhibition at 2 mM, 19% inhibition at 0.2 mM); Sodium azide (complete inhibition at 2 mM, 99% inhibition at 0.2 mM)
KM: Michaelis-Menten kinetics at different pH and in different buffer systems, overview; 0.41 mM for catechol (pH 6.2, 25°C, sodium phosphate buffer); 0.68 mM for catechol (pH 6.0, 25°C, MES buffer); 0.79 mM for pyrogallol (pH 6.0, 25°C, MES buffer); 0.83 mM for pyrogallol (pH 5.8, 25°C, sodium phosphate buffer); 0.87 mM for catechol (pH 5.8, 25°C, sodium phosphate buffer); 1.25 mM for catechol (pH 5.8, 25°C, MES buffer); 1.26 mM for pyrogallol (pH 5.4, 25°C, MES buffer); 1.31 mM for 3-methylcatechol (pH 5.6, 25°C, MES buffer); 3.69 mM for 3-methylcatechol (pH 5.4, 25°C, sodium acetate buffer); 4.6 mM for gallate (pH 5.8, 25°C); 7.31 mM for pyrogallol (pH 5.6, 25°C, sodium acetate buffer)
Source tissue: fruit (PPO activity is higher in the skin compared to the pulp and increases with ripeness)
Subunits: x * 144000 + x * 112000 + x * 72000 + x * 23000, SDS-PAGE, differently distributed in fruit pulp and skin, some might by degeneration products
pH optimum: 5.4-6.4 (dependent on the substrate, overview)
Temperature optimum: 25 °C (assay at)
Thermal stability: 70 °C (30 min, 50% activity remaining)
Application: food industry (inhibition of catechol oxidase diminishes browning in Ataulfo mango and elevates food quality)
Names used: polyphenol oxidase; PPO

Liu, F.; Zhao, J.H.; Wen, X.; Ni, Y.Y. Purification and structural analysis of membrane-bound polyphenol oxidase from Fuji apple (2015), Food Chem., 183, 72-77 .
Organisms: Malus domestica
Protein: cv. Red Fuji
Natural substrates and products: 2 4-methylcatechol + O2 -> 2 4-methyl-1,2-benzoquinone + 2 H2O; 2 catechol + O2 -> 2 1,2-benzoquinone + 2 H2O
Substrates and products: 2 4-methylcatechol + O2 -> 2 4-methyl-1,2-benzoquinone + 2 H2O (best substrate); the putative substrate-binding pocket contains six polar or charged amino acids, His191, His221, Trp224, Trp228, Phe227, and Val190. Trp224 and Trp228 form hydrogen bonds with 4-methylcatechol. Molecular docking of optimum substrate of mPPO, 4-methylcatechol, overview
Metals and ions: Cu2+ (a copper enzyme)
Specific activity: 370004 U/mg for the purified native enzyme. One unit of enzyme activity is defined as a 0.001-unit change in absorbance per min per ml
Function: three-dimensional structure modeling based on the Vitis vinifera PPO, PDB ID 2P3X, as template
Localisation: membrane (membrane-bound)
Source tissue: fruit
Subunits: x * 67300, SDS-PAGE; the three-dimensional structure of mPPO consists of six alpha-helices, two short beta-strands, and ten random coils, three-dimensional structure modeling based on the Vitis vinifera PPO, PDB ID 2P3X, as template
pH optimum: 6.8 (assay at)
Temperature optimum: 20 °C (assay at)
Purification: native enzyme 54.41fold by temperature-induced phase partitioning technique, dialysis, and ion exchange chromatography
Names used: MppO; polyphenol oxidase

Bravo, K.; Osorio, E. Characterization of polyphenol oxidase from Cape gooseberry (Physalis peruviana L.) fruit (2016), Food Chem., 197, 185-190 .
Organisms: Physalis peruviana, Physalis peruviana Colombian ecotype
Natural substrates and products: 2 4-methylcatechol + O2 -> 2 4-methyl-1,2-benzoquinone + 2 H2O [Physalis peruviana, Physalis peruviana Colombian ecotype]; 2 catechol + O2 -> 2 1,2-benzoquinone + 2 H2O [Physalis peruviana, Physalis peruviana Colombian ecotype]; chlorogenic acid + O2 -> ? (best substrate) [Physalis peruviana, Physalis peruviana Colombian ecotype]
Substrates and products: the specificity of PPO toward chlorogenic acid is approximately 7 times greater than that for 4-methylcatechol and 370 times greater than that for catechol. No activity with L-tyrosine. The Cape gooseberry PPO lacks monophenolase (cresolase) activity, EC 1.14.18.1 [Physalis peruviana, Physalis peruviana Colombian ecotype]
Inhibitors (-): ascorbate [Physalis peruviana]; CaCl2 [Physalis peruviana]; Citric acid (weak inhibition) [Physalis peruviana]; EDTA [Physalis peruviana]; fukugiside [Physalis peruviana]; hydroquinone [Physalis peruviana]; L-cysteine [Physalis peruviana]; no inhibition by amentoflavone, BHT, and morelloflavone [Physalis peruviana]; NaCl [Physalis peruviana]; quercetin [Physalis peruviana]; sodium sulfite [Physalis peruviana]; Tannic acid [Physalis peruviana]; tartaric acid [Physalis peruviana]
IC50: 0.002 mM for quercetin (pH 5.5, 25°C, with chlorogenic acid) [Physalis peruviana]; 0.044 mM for L-cysteine (pH 5.5, 25°C, with chlorogenic acid) [Physalis peruviana]; 0.044 mM for hydroquinone (pH 5.5, 25°C, with chlorogenic acid) [Physalis peruviana]; 0.045 mM for ascorbate (pH 5.5, 25°C, with 4-methylcatechol) [Physalis peruviana]; 0.049 mM for quercetin (pH 5.5, 25°C, with 4-methylcatechol) [Physalis peruviana]; 0.052 mM for L-cysteine (pH 5.5, 25°C, with 4-methylcatechol) [Physalis peruviana]; 0.06 mM for ascorbate (pH 5.5, 25°C, with chlorogenic acid) [Physalis peruviana]; 0.062 mM for Tannic acid (pH 5.5, 25°C, with chlorogenic acid) [Physalis peruviana]; 0.15 mM for sodium sulfite (pH 5.5, 25°C, with 4-methylcatechol) [Physalis peruviana]; 0.157 mM for sodium sulfite (pH 5.5, 25°C, with chlorogenic acid) [Physalis peruviana]; 0.372 mM for Tannic acid (pH 5.5, 25°C, with 4-methylcatechol) [Physalis peruviana]; 0.536 mM for fukugiside (pH 5.5, 25°C, with chlorogenic acid) [Physalis peruviana]; 0.563 mM for hydroquinone (pH 5.5, 25°C, with 4-methylcatechol) [Physalis peruviana]; 0.632 mM for fukugiside (pH 5.5, 25°C, with 4-methylcatechol) [Physalis peruviana]; 3.56 mM for CaCl2 (pH 5.5, 25°C, with chlorogenic acid) [Physalis peruviana]; 5.01 mM for NaCl (pH 5.5, 25°C, with chlorogenic acid) [Physalis peruviana]; 30.96 mM for CaCl2 (pH 5.5, 25°C, with 4-methylcatechol) [Physalis peruviana]; 39.54 mM for NaCl (pH 5.5, 25°C, with 4-methylcatechol) [Physalis peruviana]
KM: 0.56 mM for chlorogenic acid (pH 5.0, 20°C) [Physalis peruviana]; 3.88 mM for 4-methylcatechol (pH 5.0, 20°C) [Physalis peruviana]; 203.8 mM for catechol (pH 5.0, 20°C) [Physalis peruviana]
Specific activity: 204.69 µmol/min/mg (purified enzyme, substrate chlorogenic acid, pH 5.0, 20°C) [Physalis peruviana]
Source tissue: fruit (the activity (measured with 4-methylcatechol as substrate) decreases during fruit ripening, overview) [Physalis peruviana]
pH optimum: 5 (with chlorogenic acid) [Physalis peruviana]; 5.5 (with catechol and 4-methylcatechol) [Physalis peruviana]
pH range: 3.6-6.5 (pH profiles with different substrates, overview) [Physalis peruviana]
Temperature optimum: 20 °C (with chlorogenic acid) [Physalis peruviana]; 25 °C (with 4-methylcatechol) [Physalis peruviana]; 40 °C (with catechol) [Physalis peruviana]
Temperature range: 20-50 °C (pH profiles withdifferent substrates, overview) [Physalis peruviana]
Thermal stability: 20.8 °C (kinetic parameters for the thermal inactivation of Cape gooseberry PPO, overview) [Physalis peruviana]
Purification: native enzyme 170fold from fruits by acetone and ATPS precipitation [Physalis peruviana]
Application: food industry (inhibition of enzyme PPO is important in the food industry, due its role in browning) [Physalis peruviana]
Names used: polyphenol oxidase [Physalis peruviana]; PPO [Physalis peruviana]